SLC12A2
Type: protein
Organism: Homo sapiens
Identifier: P55011
Protein name: Solute carrier family 12 member 2

Targets:
SLC12A2 up-regulates the quantity of chloride (small molecule) by phosphorylation. PMID 21613606
SLC12A2 up-regulates the quantity of chloride (small molecule) by relocalization. PMID 26951057